Organism: Mus musculus

Ligands in cell-cell communication lists:
- Ngf (Beta-nerve growth factor): listed by Baccin 2020, Cain 2020, CellTalkDB, ConnectomeDB2025, LIANA mouse consensus, NicheNet v1, OmniPath ligrecextra, Skelly 2018, Yuzwa 2016; inferred from the human pair; predicted; GrowthFactor; secreted ligand; curators' verdict: not expressed; PMID 24715575, 15710408

Receptor: Sorcs3
Protein name: VPS10 domain-containing receptor SorCS3